A compound

## Properties
- Formula: C6H13O9P
- Exact mass: 260.0297
- Mol weight: 260.14

## Reactions
- UTP + this compound <=> Diphosphate + UDP-alpha-D-galactose (R00502, EC 2.7.7.10, 2.7.7.64)
- UDP-glucose + this compound <=> D-Glucose 1-phosphate + UDP-alpha-D-galactose (R00955, EC 2.7.7.12)
- ATP + alpha-D-Galactose <=> ADP + this compound (R01092, EC 2.7.1.6)
- dTTP + this compound <=> Diphosphate + dTDP-galactose (R02329, EC 2.7.7.32)
- Lacto-N-biose + Orthophosphate <=> this compound + N-Acetyl-D-glucosamine (R05326, EC 2.4.1.211)
- Lacto-N-biose + Orthophosphate <=> this compound + N-Acetyl-D-glucosamine (R06057, EC 2.4.1.211)
- beta-D-Galactosyl-(1->4)-L-rhamnose + Orthophosphate <=> L-Rhamnose + this compound (R09632, EC 2.4.1.247)
- this compound + H2O <=> D-Galactose + Orthophosphate (R10622, EC 3.1.3.94)

## Pathways
- Galactose metabolism (map00052)
- Amino sugar and nucleotide sugar metabolism (map00520)
- Metabolic pathways (map01100)
- Biosynthesis of nucleotide sugars (map01250)

## Modules
- UDP-Gal biosynthesis, Gal => UDP-Gal (M00554)
- Galactose degradation, Leloir pathway, galactose => alpha-D-glucose-1P (M00632)

This compound is alpha-D-Galactose 1-phosphate.
KEGG compound C00446
Also called: alpha-D-Galactopyranose 1-phosphate

## Cross-references
- CAS: 2255-14-3
- PubChem: 3734
- ChEBI: 17973
- KNApSAcK: C00007391
- PDB-CCD: GL1[PDBj]
- J-GLOBAL: J92.787B
